# glucan 1,4-alpha-maltohydrolase
EC 3.2.1.133
Class: Hydrolases > Glycosylases > Glycosidases, i.e. enzymes that hydrolyse O- and S-glycosyl compounds
Systematic name: 4-alpha-D-glucan alpha-maltohydrolase
Also called: maltogenic alpha-amylase; 1,4-alpha-D-glucan alpha-maltohydrolase

## Reaction
hydrolysis of (1->4)-alpha-D-glucosidic linkages in polysaccharides so as to remove successive alpha-maltose residues from the non-reducing ends of the chains

## Reactions in KEGG
Starch <=> Dextrin + Maltose (R02112)
Maltodextrin + H2O <=> Maltose (R11262)

## Pathways
Starch and sucrose metabolism (map00500)
Metabolic pathways (map01100)
Biosynthesis of secondary metabolites (map01110)

## Comment
Acts on starch and related polysaccharides and oligosaccharides. The product is alpha-maltose; cf. EC 3.2.1.2 beta-amylase.

## Orthologs
maltogenic alpha-amylase (amyM, K05992)
cyclomaltodextrinase / maltogenic alpha-amylase / neopullulanase (cd, ma, K01208)

## History
EC 3.2.1.133 created 1992, modified 1999

## References
Diderichsen B and Christiansen L. Cloning of a maltogenic alpha-amylase from Bacillus stearothermophilus. FEMS Microbiol Lett 56:53-59 (1988)
Outtrup H and Norman BE. Properties and application of a thermostable maltogenic amylase produced by a strain of Bacillus modified by recombinant-DNA techniques. Starke 36:405-411 (1984)
